Sumatriptan
organism not stated, Comparative Toxicogenomics Database, MeSH D018170

Sumatriptan results in decreased secretion of protein:
- CALCA (PMID 19211983)

Interactions in context:
- Sumatriptan binds to and results in increased activity of HTR1B protein (PMID 17499925)
- Sumatriptan binds to and results in increased activity of HTR1D protein (PMID 10074961, 10621951, 17499925)
